capsule polysaccharide degradation locus of Bacteroides thetaiotaomicron (PUL0261)

Experimentally studied polysaccharide utilization locus (dbCAN-PUL).
Substrate: capsule polysaccharide
Direction: degradation
Organism: Bacteroides thetaiotaomicron
Genome: AE015928.1, 3580840-3598939
Loci: BT_2862-BT_2878
Evidence: gene chips
PMID: 23996813
CAZyme families: GT4,GT0|GT4,GT4,GT2,GT14,GT14,GT32,GT8,GT2,GT2
Paper: Regulated expression of polysaccharide utilization and capsular biosynthesis loci in biofilm and planktonic Bacteroides thetaiotaomicron during growth in chemostats. 23996813, Biotechnol Bioeng. 2014 Jan;111(1):165-73. doi: 10.1002/bit.24994. Epub 2013 Jul 30.

Bacteroides thetaiotaomicron is a prominent member of the human distal gut microbiota that specializes in breaking down diet and host-derived polysaccharides. While polysaccharide utilization has been well studied in B. thetaiotaomicron, other aspects of its behavior are less well characterized, including the factors that allow it to maintain itself in the gut. Biofilm formation may be a mechanism for bacterial retention in the gut. Therefore, we used custom GeneChips to compare the transcriptomes of biofilm and planktonic B. thetaiotaomicron during growth in mono-colonized chemostats. We identified 1,154 genes with a fold-change greater than 2, with confidence greater than or equal to 95%. Among the prominent changes observed in biofilm populations were: (i) greater expression of genes in polysaccharide utilization loci that are involved in foraging of O-glycans normally found in the gut mucosa; and (ii) regulated expression of capsular polysaccharide biosynthesis loci. Hierarchical clustering of the data with different datasets, which were obtained during growth under a range of conditions in minimal media and in intestinal tracts of gnotobiotic mice, revealed that within this group of differentially expressed genes, biofilm communities were more similar to the in vivo samples than to planktonic cells and exhibited features of substrate limitation. The current study also validates the use of chemostats as an in vitro "gnotobiotic" model to study gene expression of attached populations of this bacterium. This is important to gut microbiota research, because bacterial attachment and the consequences of disruptions in attachment are difficult to study in vivo.

Genes in order:

BT_2862, 1-2364 (-): transporter, TC 8.A.3.3.4
BT_2863, 2399-3196 (-)
BT_2864, 3233-4384 (-): CAZyme, GT4
BT_2865, 4464-5576 (-): CAZyme, GT0 + GT4
BT_2866, 5573-6712 (-): CAZyme, GT4
BT_2867, 6709-7953 (-)
BT_2868, 7966-8964 (-): CAZyme, GT2_Glycos_transf_2 + GT2
BT_2869, 8961-10064 (-)
BT_2870, 10061-10927 (-): CAZyme, GT14
BT_2871, 10927-11802 (-): CAZyme, GT14
BT_2872, 11795-12724 (-): CAZyme, GT32
BT_2873, 12736-13665 (-): CAZyme, GT8
BT_2874, 13676-14476 (-): CAZyme, GT2_Glycos_transf_2 + GT2
BT_2875, 14476-15012 (-)
BT_2876, 15069-16052 (-): CAZyme, GT2_Glycos_transf_2 + GT2
BT_2877, 16065-16670 (-)
BT_2878, 16667-18100 (-): transporter, TC 2.A.66.2.23